# Fur regulon

Organism: Shewanella oneidensis MR-1
Source: CollecTF

Repressed targets (1):
- SO_1779: site TAATGAGATTTGTTCTTATTT at NC_004347.2:1863944-1863964, DNA-array expression analysis, Motif-discovery, qRT-PCR [RNA], PMID 15576789

Regulator gene: Q8EFN3
